Relations of Homo sapiens RNF34 in Comparative Toxicogenomics Database, through Pathway Commons
Pathway Commons computed the links between genes from records about chemicals. Many just mean that two genes share a chemical or a treatment in the cited papers.

RNF34 changes the state of CASP3 [PMID 16407826]; PTK2 [PMID 16080519, 16407826].
RNF34 controls expression of BCL2 [PMID 16407826, 16596200]; BCL2L1 [PMID 16407826, 16596200]; BIRC5 [PMID 16596200]; FAS [PMID 16596200].
RNF34 is affected by (+)-catechin [PMID 24763279]; (-)-demecolcine [PMID 23649840]; Arsenic [PMID 25304211]; Arsenic Trioxide [PMID 20458559]; BAY11-7085 [PMID 16407826]; FR900359 [PMID 37730182]; N(alpha)-methyl-L-tryptophan [PMID 31054353]; PhIP [PMID 20816883]; Resveratrol [PMID 23557933]; Vincristine [PMID 23649840]; copper(II) sulfate [PMID 19549813]; leflunomide [PMID 28988120]; nickel atom [PMID 25583101]; paracetamol [PMID 22230336, 33387578]; quercetin [PMID 35688186]; valproic acid [PMID 17963808, 25979313, 29154799].